EC 1.7.1.12: N-hydroxy-2-acetamidofluorene reductase (BRENDA)
Synonyms: EC 1.6.6.13, N-hydroxy-2-acetylaminofluorene reductase, NAD(P)H2:N-hydroxy-2-acetamidofluorene N-oxidoreductase

Protein in Oryctolagus cuniculus: studied in [Kitamura 1985]
Substrates and products in Oryctolagus cuniculus: N-hydroxy-2-acetamidofluorene + NAD(P)H -> 2-acetamidofluorene + NAD(P)+ + H2O (other electron donors: cysteine, glutathione, dithiothreitol, 2-mercaptoethanol) [Kitamura 1985]; N-hydroxy-4-acetylaminobiphenyl + NAD(P)H -> 4-acetylaminobiphenyl + NAD(P)+ + H2O (much slower reaction compared to N-hydroxy-2-acetamidofluorene) [Kitamura 1985]
Cofactors in Oryctolagus cuniculus: NADH [Kitamura 1985]; NADPH [Kitamura 1985]
Activators (+) in Oryctolagus cuniculus: 2-mercaptoethanol (enhances activity, can replace NADH) [Kitamura 1985]; cysteine (enhances activity, can replace NADH) [Kitamura 1985]; dithiothreitol (enhances activity, can replace NADH) [Kitamura 1985]; glutathione (enhances activity, can replace NADH) [Kitamura 1985]
Inhibitors (-) in Oryctolagus cuniculus: CuSO4 (1 mM, 52% inhibition) [Kitamura 1985]; Disulfiram (0.1 mM, 56% inhibition) [Kitamura 1985]; N-ethylmaleimide (1 mM, 86% inhibition) [Kitamura 1985]; p-chloromercuribenzoate (0.2 mM, 81% inhibition) [Kitamura 1985]
Specific activity in Oryctolagus cuniculus: 910 µmol/min/mg [Kitamura 1985]
Localisation in Oryctolagus cuniculus: cytosol [Kitamura 1985]; microsome (low amounts) [Kitamura 1985]
Source tissue in Oryctolagus cuniculus: liver [Kitamura 1985]
Subunits in Oryctolagus cuniculus: monomer (1 * 34000, SDS-PAGE) [Kitamura 1985]
Molecular weight in Oryctolagus cuniculus: 34000 Da (gel filtration) [Kitamura 1985]

References:
[Kitamura 1985] Kitamura, S.; Tatsumi, K. Purification of N-hydroxy-2-acetylaminofluorene reductase from rabbit liver cytosol (1985), Biochem. Biophys. Res. Commun., 133, 67-74.